homeobox protein Hox-A11
KEGG ortholog K21951
Symbol: HOXA11

Pathways:
Transcriptional misregulation in cancer (map05202)

Diseases:
Radioulnar synostosis with amegakaryocytic thrombocytopenia (H00867)

Functional classification:
KEGG Orthology (KO) > Brite Hierarchies > Protein families: genetic information processing > Transcription factors
Transcription factors > Eukaryotic type > Helix-turn-helix > Homeo domain ANTP: HOXL

Genes in model organisms:
Homo sapiens (human): HOXA11
Mus musculus (house mouse): Hoxa11
Rattus norvegicus (rat): Hoxa11
Danio rerio (zebrafish): hoxa11b, hoxa11a

References:
Potter SS and Branford WW. Evolutionary conservation and tissue-specific processing of Hoxa 11 antisense transcripts. Mamm Genome 9:799-806 (1998) PMID:9745033
